1,2-Dianteisopentadecanoyl-sn-glycerol (cpd15705) in ModelSEED biochemistry

formula C33H64O5, charge 0, mass 540.0

Formed in:
- H2O + 1,2-dianteisopentadecanoyl-sn-glycerol 3-phosphate <=> Phosphate + H+ + 1,2-Dianteisopentadecanoyl-sn-glycerol (rxn10242, EC 3.1.3.4)
Consumed in:
- ATP + 1,2-Dianteisopentadecanoyl-sn-glycerol <=> ADP + 1,2-dianteisopentadecanoyl-sn-glycerol 3-phosphate (rxn10257, EC 2.7.1.107)
- UDP-glucose + 1,2-Dianteisopentadecanoyl-sn-glycerol <=> UDP + H+ + Monoglucosyl-1,2 dianteisopentadecanoylglycerol (rxn10287)